Pathway figure: TOR in the immune system
Paper: TOR in the immune system. Koichi Araki, et al. Curr Opin Cell Biol. ;23(6):707-715. PMC3241972, F3

Caption: Sufficient mTOR activity induces effector CD4 T helper subsets. On the other hand, a complete or strong block of the signaling prevents the generation of these effector cells, instead promotes Treg differentiation. The effects of partial inhibition of mTOR activity in vivo on effector versus regulatory T cell differentiation are not fully understood. The role of mTOR pathway in development of Tfh as well as memory CD4 T cells is yet to be defined.
